# guanylate-binding protein 1/3/4/7
KEGG ortholog K20899
Symbol: GBP1_3_4_7

[Pathways]
NOD-like receptor signaling pathway (map04621)

[Genes in model organisms]
Homo sapiens (human): GBP4, GBP1, GBP3, GBP7
Mus musculus (house mouse): Gbp7, Gbp3
Arabidopsis thaliana (thale cress): AT5G46070
Rattus norvegicus (rat): 134485808, Gbp1, Gbp4, Gbp7, Gbp3
Danio rerio (zebrafish): si:ch211-209n20.1, si:dkeyp-30d6.2, unm_sa911, gbp1, gbp4, gbp2

[References]
Cheng YS et al. Interferon-induced guanylate-binding proteins lack an N(T)KXD consensus motif and bind GMP in addition to GDP and GTP. Mol Cell Biol 11:4717-25 (1991) PMID:1715024
Nordmann A et al. A new splice variant of the human guanylate-binding protein 3 mediates anti-influenza activity through inhibition of viral transcription and replication. FASEB J 26:1290-300 (2012) doi:10.1096/fj.11-189886
Han BH et al. Cloning, expression, and characterization of a novel guanylate-binding protein, GBP3 in murine erythroid progenitor cells. Biochim Biophys Acta 1384:373-86 (1998) PMID:9659399
